LOXL1
Organism: Homo sapiens
Identifier: Q08397
Protein name: Lysyl oxidase homolog 1

Regulation collected from pathway and interaction resources:
- AR (Androgen receptor) regulates transcription of LOXL1 [HTRIdb; PMID 20610535]
- Binding partners, no direction known: FBLN5 [HINT, HPRD, Lit-BM-17, SPIKE; PMID 14745449, 19570982, 16713569]

Intercellular roles and location: ecm, ecm regulator, extracellular, intracellular, secreted